One subsystem of iAM_Pc455, a genome-scale metabolic model of Plasmodium cynomolgi strain B: 3 reactions and 3 genes.
The model file names no subsystems; reactions are grouped by the subsystem or pathway that their identifiers have in BiGG, VMH, KEGG or MetaCyc, so a group may be only a fragment of its pathway.

reaction | equation | compartment | EC | gene rule | PMID
Methionine adenosyltransferase | ATP + H2O + L-Methionine => S-Adenosyl-L-methionine + Phosphate + Diphosphate | cytosol | 2.5.1.6 | PCYB_072980 | -
Homocysteine S-methyltransferase | S-Adenosyl-L-methionine + L-Homocysteine => S-Adenosyl-L-homocysteine + H+ + L-Methionine | cytosol | 2.1.1.10 | PCYB_145940 | -
Adenosylhomocysteinase | S-Adenosyl-L-homocysteine + H2O => Adenosine + L-Homocysteine | cytosol | 3.3.1.1 | PCYB_102090 | -

Genes: PCYB_072980, PCYB_102090, PCYB_145940

Subsystem: Methionine Metabolism